Insulin signaling pathways are inhibited by damage-associated molecular pattern (DAMP)-mediated, Toll-like receptor (TLR)-mediated pathways
Activation and Regulation of the Pattern Recognition Receptors in Obesity-Induced Adipose Tissue Inflammation and Insulin Resistance. Yasuharu Watanabe, et al. Nutrients. 2013 Sep;5(9):3757-3778. PMC3798933, F2

Insulin signaling pathways are inhibited by damage-associated molecular pattern (DAMP)-mediated, Toll-like receptor (TLR)-mediated pathways. TLR2/TLR1, TLR2/TLR6 and TLR4/MD-2 activate both nuclear factor-κB (NF-κB) and mitogen activated protein kinase (MAPK) pathways by recognition of various DAMPs. Suppressor of cytokine signaling (SOCS)-3, protein tyrosine phosphatase (PTP)-B1 and MAPKs such as c-Jun N-terminal kinase (JNK) 1 inhibit insulin receptor substrate (IRS) 1/2 phosphorylation of insulin receptors. Signaling via Radioprotective 105 (RP105)/myeloid differentiation protein-1 (MD-1) may activate the NF-κB pathway, but precise RP105-mediated mechanisms and the contribution to adipose tissue inflammation remain unclear.

Candidate Homo sapiens genes, from OCR of the figure and alias matching: TLR1, TLR2, TLR4, TLR6, IRS1, IRS2, MYD88, PI3, TRAF6, TRAF3, SOCS3, IRF3
Candidate Mus musculus genes, from OCR of the figure and alias matching: Tlr1, Tlr2, Tlr4, Tlr6, Irs1, Irs2, Myd88, ras, Traf6, Traf3, Socs3, Irf3
